Curated chemical-gene interactions, Comparative Toxicogenomics Database
Organism: organism not stated

The compound binds to protein:
- ESR1, ESR2 (PMID 15041288)
- AR (PMID 25349334)

The compound analog binds to protein:
- ESR1, ESR2 (PMID 15041288)

Interactions in context:
- the compound inhibits the reaction [AKR1B10 protein results in increased reduction of 4-(N-methyl-N-nitrosamino)-1-(3-pyridyl)-1-butanone] (PMID 28257955)
- the compound inhibits the reaction [AKR1C1 protein results in increased reduction of 4-(N-methyl-N-nitrosamino)-1-(3-pyridyl)-1-butanone] (PMID 28257955)
- the compound inhibits the reaction [AKR1C2 protein results in increased reduction of 4-(N-methyl-N-nitrosamino)-1-(3-pyridyl)-1-butanone] (PMID 28257955)
- CYP3A4 protein affects the metabolism of the compound (PMID 17284510)

Effects on cell and tissue processes:
- the compound results in increased positive regulation of intracellular estrogen receptor signaling pathway (PMID 30192161)

Compound: Ethinyl Estradiol (MeSH D004997)
